Molecular Mechanism of Polyphenols with Anti-Aging Activity in Aged Human Dermal Fibroblasts
The Molecular Mechanism of Polyphenols with Anti-Aging Activity in Aged Human Dermal Fibroblasts. Joo Hwa Lee, et al. Molecules. 2022 Jul;27(14):4351. PMC9322955, F3

Diagram of senescence signaling pathway and polyphenols in aged dermal fibroblasts.

Candidate Homo sapiens genes, from OCR of the figure and alias matching: ATM, ATR, MDM2, CDK6, CDK4, CXCL10
